2,2-dimethyl-3-(4-(naphthalen-2-ylamino)phenyl)-3-(1,2,4)triazol-1-yl-propionic acid methyl ester
organism not stated, Comparative Toxicogenomics Database, MeSH C568513

2,2-dimethyl-3-(4-(naphthalen-2-ylamino)phenyl)-3-(1,2,4)triazol-1-yl-propionic acid methyl ester results in decreased activity of protein:
- CYP26A1 (PMID 21838328)

2,2-dimethyl-3-(4-(naphthalen-2-ylamino)phenyl)-3-(1,2,4)triazol-1-yl-propionic acid methyl ester affects the activity of protein:
- CYP3A4 (PMID 21838328)
